# P2Y purinoceptor 10
KEGG ortholog K04274
Symbol: P2RY10

## Pathways
* Neuroactive ligand-receptor interaction (map04080)

## Functional classification
* KEGG Orthology (KO) > Brite Hierarchies > Protein families: signaling and cellular processes > G protein-coupled receptors
* G protein-coupled receptors > Rhodopsin family > Lipid > Lysophosphatidylserine

## Genes in model organisms
* Homo sapiens (human): P2RY10
* Mus musculus (house mouse): P2ry10b, P2ry10
* Rattus norvegicus (rat): P2ry10b, P2ry10
* Danio rerio (zebrafish): p2ry10

## References
* Murakami M et al. Identification of the orphan GPCR, P2Y(10) receptor as the sphingosine-1-phosphate and lysophosphatidic acid receptor. Biochem Biophys Res Commun 371:707-12 (2008) doi:10.1016/j.bbrc.2008.04.145
